Regulator: FAM83A
Type: protein
Organism: Homo sapiens
Identifier: Q86UY5
Protein name: Scaffolding CK1 anchoring protein A

Targets:
- FAM83A up-regulates the quantity of CSNK1A1 by binding. PMID 29789297
- FAM83A up-regulates the quantity of CSNK1A1L by binding. PMID 29789297
- FAM83A up-regulates the quantity of CSNK1D by binding. PMID 29789297
- FAM83A up-regulates the quantity of CSNK1E by binding. PMID 29789297